erythritol kinase (D-erythritol 4-phosphate-forming)
EC 2.7.1.27
Class: Transferases > Transferring phosphorus-containing groups > Phosphotransferases with an alcohol group as acceptor
Systematic name: ATP:erythritol 4-phosphotransferase
Also called: erythritol kinase (phosphorylating) (ambiguous)

[Reaction]
* ATP + erythritol = ADP + D-erythritol 4-phosphate

[Reactions in KEGG]
* ATP + Erythritol <=> ADP + D-Erythritol 4-phosphate (R02430)

[Substrates]
* ATP; erythritol

[Products]
* ADP; D-erythritol 4-phosphate

[Comment]
* The enzyme has been characterized from the bacterium Propionibacterium acidipropionici (previously known as Propionibacterium pentosaceum). cf. EC 2.7.1.215, erythritol kinase (L-erythritol 4-phosphate-forming).

[History]
* EC 2.7.1.27 created 1961, modified 2016

[References]
* Shetter JK. Formation of D-erythritol 4-phosphate by Propionibacterium pentosaceum. J Am Chem Soc 78:3722-3723 (1956)
* HOLTEN D and FROMM HJ. Purification and properties of erythritol kinase from Propionibacterium pentosaceum. J Biol Chem 236:2581-4 (1961) PMID:13908588
